Renin-2-light-chains (cpd28091) in ModelSEED biochemistry

Synonyms: a renin-2 light chain

MetaCyc Renin-2-light-chains

Formed in:
- Renin-2-Precursors <=> Renin-2-heavy-chains + Renin-2-light-chains (rxn18088, EC 3.4.21.119)
- H2O + Renin-2-Precursors <=> Renin-2-heavy-chains + Renin-2-light-chains (rxn46107, EC 3.4.21.119)